6-(alpha-D-Glucosaminyl)-1D-myo-inositol (cpd11301) in ModelSEED biochemistry

formula C12H23NO10, charge 0, mass 342.0; SMILES N[C@H]1[C@@H](O[C@H]2[C@H](O)[C@H](O)[C@H](O)[C@@H](O)[C@@H]2O)O[C@H](CO)[C@@H](O)[C@@H]1O; InChIKey HEPUIGACZYVUCD-YZRQSVRMSA-N

Synonyms: (1R,2R,3R,4R,5R,6S)-2,3,4,5,6-pentahydroxycyclohexyl 2-azaniumyl-2-deoxy-alpha-D-glucopyranoside; 6-O-(2-azaniumyl-2-deoxy-alpha-D-glucopyranosyl)-1D-myo-inositol; CPD-15459

KEGG C15658; MetaCyc CPD-15459; ChEBI 58700

Formed in:
- H2O + D-Glucosaminylphosphatidylinositol <=> 2 H+ + 6-(alpha-D-Glucosaminyl)-1D-myo-inositol + 1,2-diacyl-sn-glycerol 3-phosphate (rxn07269, EC 3.1.4.50)
- H2O + D-Glucosaminylphosphatidylinositol <=> 2 H+ + 6-(alpha-D-Glucosaminyl)-1D-myo-inositol + a 1,2-diacyl-sn-glycero-3-phosphate (rxn48647)